Reaction: PMF [side 1] + chromic acid [side 2] = PMF [side 2] + chromic acid [side 1]
Mass and charge balanced. Transport between compartments.
Compounds:
- PMF (MNXM01; mnx:PMF), H, charge 1, SMILES [H+]
- chromic acid (MNXM736618; chebi:33143), H2CrO4, charge 0, SMILES [H]O[Cr](=O)(=O)O[H]

The same reaction in each source database:
- ModelSEED: H+ [outside] + chromate [inside] = H+ [inside] + chromate [outside]

Names: chromate transport out via proton antiport; CRO4t3
EC numbers: 2.A.51.-.-
Source identifiers: ModelSEED rxn05526
MetaNetX MNXR153275
